trehalose biosynthesis IV (PWY-2622)

Organism: Pseudomonas aeruginosa PAO1
Source: PAMDB

Proteins:
probable trehalose synthase (PA2152)

Metabolites:
alpha,alpha-trehalose